DHB-methyloxazolinyl-BasB (cpd37131) in ModelSEED biochemistry

formula C25H35N4O12PR2S, charge 0; SMILES *[NH2+][C@@H](COP(=O)([O-])OCC(C)(C)[C@@H](O)C(=O)NCCC(=O)NCCSC(=O)[C@H]1N=C(c2cccc(O)c2O)O[C@@H]1C)C(*)=O

Synonyms: a 2,3-dihydroxybenzoylmethyloxazolinyl-[L-threonyl-carrier protein]

MetaCyc DHB-methyloxazolinyl-BasB

Consumed in:
- N-hydroxyhistamine + DHB-methyloxazolinyl-BasB <=> ACP + acinetobactin (rxn44995)
- H2O + DHB-methyloxazolinyl-BasB <=> DHB-threonyl-Threonyl-Carrier-Proteins (rxn46559)